Organism: Homo sapiens
Source: OmniPath, functional category of intercellular communication
Parent category: matrix adhesion

Members (19):
- ITGA1, ITGA10, ITGA11, ITGA2, ITGA2B, ITGA3, ITGA4, ITGA5, ITGA7, ITGAM, ITGAV, ITGAX, ITGB1, ITGB3, ITGB4, ITGB5, ITGB6, ITGB8, ITGBL1

Category: integrin